A KEGG ortholog group

Pathways
- Aminoacyl-tRNA biosynthesis (map00970)

Diseases
- Myoclonic Epilepsy and Ragged-Red Fiber Disease (H01356)

Functional classification
- KEGG Orthology (KO) > Brite Hierarchies > RNA family > Non-coding RNAs
- Non-coding RNAs > Transfer RNA

This ortholog is tRNA Ile.
KEGG ortholog K14227
Symbol: tRNA-Ile

Genes in model organisms
- Homo sapiens (human): TRI-TAT2-2, TRI-GAT1-2, TRI-AAT2-1, TRI-AAT8-1, TRI-TAT2-3, TRI-GAT1-1, TRI-AAT5-1, TRI-AAT3-1, TRI-AAT1-1, TRI-TAT2-1, TRI-AAT5-4, TRI-AAT5-3, TRI-TAT1-1, TRI-AAT5-2, TRI-TAT3-1, TRI-AAT6-1, TRI-AAT5-5, TRI-AAT4-1, TRI-AAT7-1, TRI-GAT1-3, TRNAI-AAU, TRI-AAT7-2, MT-TI, TRI-AAT9-1
- Mus musculus (house mouse): mt-Ti
- Drosophila melanogaster (fruit fly): trnI
- Caenorhabditis elegans (nematode): CELE_B0344.3, CELE_B0344.4, CELE_B0344.5, B0344.t1, B0344.t2, B0344.t3, C02B4.t1, C02D4.t1, C26G2.7, C26G2.t1, C27A2.10, C27A2.t1, C29F7.9, C29F7.t1, C29F7.t3, C42D8.14, C42D8.t1, F22F1.9, F22F1.t7, F33G12.t1, F57F5.7, F57F5.t1, K11C4.11, K11C4.t1, R11B5.3, R11B5.8, R11B5.t2, R11B5.t3, T09B4.19, T09B4.t1, T09B4.t2, T16D1.t1, T21B4.19, T21B4.t1, Y119D3B.24, Y119D3B.t1, Y57A10B.8, Y57A10B.t1, Y92C3A.5, Y92C3A.9, Y92C3A.t2, Y92C3A.t3
- Saccharomyces cerevisiae (budding yeast): YNCB0004W, YNCD0015C, YNCD0017W, YNCE0025C, YNCE0029C, YNCG0033W, YNCI0003C, YNCI0005W, YNCL0033C, YNCL0038W, YNCL0051C, YNCN0012C, YNCN0015W, YNCP0020W, YNCP0024C, tI(GAU)Q
- Arabidopsis thaliana (thale cress): AT1G06480, AT1G07100, AT1G13240, AT1G31110, AT1G53220, AT1G68860, AT1G69130, AT2G17810, AT2G22220, AT2G22380, AT3G02315, AT3G05835, AT3G15055, AT3G25715, AT4G26375, AT4G26385, AT4G36635, AT4G39985, AT5G15805, AT5G38905, AT5G56365, AT5G66568, trnI
- Escherichia coli K-12 MG1655: ileV, ileU, ileT
- Bacillus subtilis subsp. subtilis 168: trnO-Ile, trnB-Ile2, trnA-Ile
- Rattus norvegicus (rat): Trni
- Danio rerio (zebrafish): trnai-aau, trnan-auu, trnai-uau, mt-ti
- Schizosaccharomyces pombe (fission yeast): SPOM_SPATRNAILE.02, trnI(gau), ScpofMt29
- Oryza sativa japonica (Japanese rice): OrsajCt149, OrsajCt157
- Mycobacterium tuberculosis H37Rv: ileT
- Pseudomonas aeruginosa PAO1: PA0668.2, PA4280.4, PA4690.4, PA5369.4
- Synechocystis sp. PCC 6803: trnI-GAU-1, trnI-GAU-2

References
- Komine Y et al. Genomic organization and physical mapping of the transfer RNA genes in Escherichia coli K12. J Mol Biol 212:579-98 (1990) PMID:2184240
- Fournier MJ and Ozeki H. Structure and organization of the transfer ribonucleic acid genes of Escherichia coli K-12. Microbiol Rev 49:379-97 (1985) PMID:2419743
- Cui Y and He DJ. Mitochondrial tRNAIle A4317G mutation may be associated with hearing impairment in a Han Chinese family. Mol Med Rep 18:5159-5165 (2018) doi:10.3892/mmr.2018.9519
